MAP4K3
Type: protein
Organism: Homo sapiens
Identifier: Q8IVH8
Protein name: Mitogen-activated protein kinase kinase kinase kinase 3

Curated causal relations that act on it:
MAP4K3 (Mitogen-activated protein kinase kinase kinase kinase 3) up-regulates MAP4K3 by phosphorylation at Ser170 (ATIAKRKsFIGTPYW).
  Evidence (PMID 20227368; Homo sapiens): We identify a transautophosphorylation site in the map4k3 kinase activation segment (ser170) that is required for map4k3 activity and its activation of mtorc1 signaling.

MKRN4P (Putative E3 ubiquitin-protein ligase makorin-4) down-regulates the quantity of MAP4K3 by ubiquitination at Lys650 (PVAIPAHkLPDRILP).
  Evidence (PMID 34610951; Homo sapiens): MKRN4 ubiquitinated GLK at Lys650 residue. Remarkably, MKRN4 overexpression induced GLK protein degradation in HEK293T cells and Jurkat T cells (figure 5A and B).